One subsystem of iECOK1_1307, a genome-scale metabolic model of Escherichia coli IHE3034: 1 reaction and 1 gene.

1. L-galactonate transport via proton symport (periplasm)
   L-Galactonate [periplasm] + H+ [periplasm] → L-Galactonate [cytosol] + H+ [cytosol]
   Genes: ECOK1_4434
   Rhea 28823, 28824; MetaNetX MNXR99958

Subsystem: Tranpsort, Inner Membrane